Znr regulon
Corynebacterium diphtheriae NCTC 13129, RegPrecise 3

Biological process: Zinc homeostasis
Effector: Zinc ion, (Zn2+)
Regulator family: ArsR
Regulator locus tag: DIP1709
Regulog: Znr - Corynebacteriaceae
Regulator type: Transcription factor
Regulation mode: repressor
Size: 2 genes in 1 operons
Method: comparative genomics reconstruction; positions are relative to the first gene's start codon

Regulated operons:
Operon znr-zur
  Site: GTAATCACTATTGCTACT at -99 (score 4.6)
  znr (DIP1709): Zinc homeostasis transcriptional regulator Znr, ArsR family
  zur (DIP1710): Zinc homeostasis transcriptional regulator Zur, Fur family
